Pathway: AMP biosynthesis via de novo pathway
Organism: Shigella boydii serotype 18 (strain CDC 3083-94 / BS512)

Class: Purine metabolism

Sub-pathway: AMP from IMP
Step 1 of 2: Adenylosuccinate synthetase, gene purA (SbBS512_E4708), UniProt B2TY52, EC 6.3.4.4
  IMP + L-aspartate + GTP = N(6)-(1,2-dicarboxyethyl)-AMP + GDP + phosphate + 2 H(+) [RHEA:15753]
  Cofactors: Mg(2+)
  Location: Cytoplasm
  Evidence for the pathway: by sequence model
